Biomass and maintenance functions in Escherichia coli ATCC 8739
Subsystem of iEC1349_Crooks, a genome-scale metabolic model of Escherichia coli ATCC 8739. It holds 4 reactions and 2 genes.
The model file names no subsystems; reactions are grouped by the subsystem or pathway that their identifiers have in BiGG, VMH, KEGG or MetaCyc, so a group may be only a fragment of its pathway.

1. E. coli biomass objective function (iJO1366) - WT - with 53.95 GAM estimate (BIOMASS_Ec_iJO1366_WT_53p95M)
   0.000223 10-Formyltetrahydrofolate [cytosol] + 0.000223 2-Demethylmenaquinol 8 [cytosol] + 2.5e-05 [2Fe-2S] iron-sulfur cluster [cytosol] + 0.000248 [4Fe-4S] iron-sulfur cluster [cytosol] + 0.000223 5-Methyltetrahydrofolate [cytosol] + 0.000279 Acetyl-CoA [cytosol] + 0.000223 Adenosylcobalamin [cytosol] + 0.499149 L-Alanine [cytosol] + 0.000223 S-Adenosyl-L-methionine [cytosol] + 0.28742 L-Arginine [cytosol] + 0.234232 L-Asparagine [cytosol] + 0.234232 L-Aspartate [cytosol] + 54.12 ATP [cytosol] + 0.000116 Bis-molybdopterin guanine dinucleotide [cytosol] + 2e-06 Biotin [cytosol] + 0.004952 Calcium [cytosol] + 0.000223 Chorismate [cytosol] + 0.004952 Chloride [cytosol] + 0.002944 Cardiolipin (tetrahexadecanoyl, n-C16:0) [periplasm] + 0.00229 Cardiolipin (tetrahexadec-9-enoyl, n-C16:1) [periplasm] + 0.00118 Cardiolipin (tetraoctadec-11-enoyl, n-C18:1) [periplasm] + 0.000168 CoA [cytosol] + 2.4e-05 Co2+ [cytosol] + 0.008151 Core oligosaccharide lipid A [extracellular space] + 0.129799 CTP [cytosol] + 0.000674 Copper [cytosol] + 0.088988 L-Cysteine [cytosol] + 0.024805 DATP [cytosol] + 0.025612 DCTP [cytosol] + 0.025612 DGTP [cytosol] + 0.024805 DTTP [cytosol] + 0.000223 Enterochelin [cytosol] + 0.000223 FAD [cytosol] + 0.006388 Fe2+ [cytosol] + 0.007428 Iron (Fe3+) [cytosol] + 0.255712 L-Glutamine [cytosol] + 0.255712 L-Glutamate [cytosol] + 0.595297 Glycine [cytosol] + 0.154187 Glycogen [cytosol] + 0.000223 Reduced glutathione [cytosol] + 0.209121 GTP [cytosol] + 48.7529 H2O [cytosol] + 0.000223 Heme O [cytosol] + 0.092056 L-Histidine [cytosol] + 0.282306 L-Isoleucine [cytosol] + 0.18569 Potassium [cytosol] + 0.437778 L-Leucine [cytosol] + 3e-06 Lipoate (protein bound) [cytosol] + 0.333448 L-Lysine [cytosol] + 3.1e-05 Malonyl CoA [cytosol] + 0.149336 L-Methionine [cytosol] + 0.008253 Magnesium [cytosol] + 0.000223 5,10-Methylenetetrahydrofolate [cytosol] + 0.000658 Manganese [cytosol] + 7e-06 Molybdate [cytosol] + 7e-06 Molybdopterin cytosine dinucleotide [cytosol] + 7e-06 Molybdopterin guanine dinucleotide [cytosol] + 0.000223 Menaquinol 8 [cytosol] + 0.001345 Two linked disacharide tripeptide murein units (uncrosslinked, middle of chain) [periplasm] + 0.000605 Two disacharide linked murein units, tripeptide crosslinked tetrapeptide (A2pm->D-ala) (middle of chain) [periplasm] + 0.005381 Two linked disacharide tetrapeptide murein units (uncrosslinked, middle of chain) [periplasm] + 0.005448 Two disacharide linked murein units, tetrapeptide corsslinked tetrapeptide (A2pm->D-ala) (middle of chain) [periplasm] + 0.000673 Three disacharide linked murein units (tetrapeptide crosslinked tetrapeptide (A2pm->D-ala) & tetrapeptide corsslinked tetrapeptide (A2pm->D-ala)) (middle of chain) [periplasm] + 0.001787 NAD+ [cytosol] + 4.5e-05 NADH [cytosol] + 0.000112 NADP+ [cytosol] + 0.000335 NADPH [cytosol] + 0.012379 Ammonium [cytosol] + 0.000307 Nickel [cytosol] + 0.012366 Phosphatidylethanolamine (dihexadecanoyl, n-C16:0) [cytosol] + 0.031798 Phosphatidylethanolamine (dihexadecanoyl, n-C16:0) [periplasm] + 0.009618 Phosphatidylethanolamine (dihexadec-9enoyl, n-C16:1) [cytosol] + 0.024732 Phosphatidylethanolamine (dihexadec-9enoyl, n-C16:1) [periplasm] + 0.004957 Phosphatidylethanolamine (dioctadec-11-enoyl, n-C18:1) [cytosol] + 0.012747 Phosphatidylethanolamine (dioctadec-11-enoyl, n-C18:1) [periplasm] + 0.005707 Phosphatidylglycerol (dihexadecanoyl, n-C16:0) [cytosol] + 0.004892 Phosphatidylglycerol (dihexadecanoyl, n-C16:0) [periplasm] + 0.004439 Phosphatidylglycerol (dihexadec-9-enoyl, n-C16:1) [cytosol] + 0.003805 Phosphatidylglycerol (dihexadec-9-enoyl, n-C16:1) [periplasm] + 0.002288 Phosphatidylglycerol (dioctadec-11-enoyl, n-C18:1) [cytosol] + 0.001961 Phosphatidylglycerol (dioctadec-11-enoyl, n-C18:1) [periplasm] + 0.180021 L-Phenylalanine [cytosol] + 0.000223 Protoheme [cytosol] + 0.214798 L-Proline [cytosol] + 0.03327 Putrescine [cytosol] + 0.000223 Pyridoxal 5'-phosphate [cytosol] + 0.000223 Ubiquinol-8 [cytosol] + 0.000223 Riboflavin [cytosol] + 0.209684 L-Serine [cytosol] + 0.000223 Siroheme [cytosol] + 0.004126 Sulfate [cytosol] + 0.006744 Spermidine [cytosol] + 9.8e-05 Succinyl-CoA [cytosol] + 0.000223 5,6,7,8-Tetrahydrofolate [cytosol] + 0.000223 Thiamine diphosphate [cytosol] + 0.246506 L-Threonine [cytosol] + 0.055234 L-Tryptophan [cytosol] + 0.133993 L-Tyrosine [cytosol] + 5.5e-05 Undecaprenyl diphosphate [cytosol] + 0.140101 UTP [cytosol] + 0.411184 L-Valine [cytosol] + 0.000324 Zinc [cytosol] => 53.95 ADP [cytosol] + 53.95 H+ [cytosol] + 53.9459 Phosphate [cytosol] + 0.749831 Diphosphate [cytosol]

2. E. coli biomass objective function (iJO1366) - core - with 53.95 GAM estimate (BIOMASS_Ec_iJO1366_core_53p95M)
   0.000223 10-Formyltetrahydrofolate [cytosol] + 2.6e-05 [2Fe-2S] iron-sulfur cluster [cytosol] + 0.000223 2-Octaprenyl-6-hydroxyphenol [cytosol] + 0.00026 [4Fe-4S] iron-sulfur cluster [cytosol] + 0.513689 L-Alanine [cytosol] + 0.000223 S-Adenosyl-L-methionine [cytosol] + 0.295792 L-Arginine [cytosol] + 0.241055 L-Asparagine [cytosol] + 0.241055 L-Aspartate [cytosol] + 54.1248 ATP [cytosol] + 0.000122 Bis-molybdopterin guanine dinucleotide [cytosol] + 2e-06 Biotin [cytosol] + 0.005205 Calcium [cytosol] + 0.005205 Chloride [cytosol] + 0.000576 CoA [cytosol] + 2.5e-05 Co2+ [cytosol] + 0.133508 CTP [cytosol] + 0.000709 Copper [cytosol] + 0.09158 L-Cysteine [cytosol] + 0.026166 DATP [cytosol] + 0.027017 DCTP [cytosol] + 0.027017 DGTP [cytosol] + 0.026166 DTTP [cytosol] + 0.000223 FAD [cytosol] + 0.006715 Fe2+ [cytosol] + 0.007808 Iron (Fe3+) [cytosol] + 0.26316 L-Glutamine [cytosol] + 0.26316 L-Glutamate [cytosol] + 0.612638 Glycine [cytosol] + 0.215096 GTP [cytosol] + 48.6015 H2O [cytosol] + 0.094738 L-Histidine [cytosol] + 0.290529 L-Isoleucine [cytosol] + 0.195193 Potassium [cytosol] + 0.019456 KDO(2)-lipid IV(A) [extracellular space] + 0.450531 L-Leucine [cytosol] + 0.343161 L-Lysine [cytosol] + 0.153686 L-Methionine [cytosol] + 0.008675 Magnesium [cytosol] + 0.000223 5,10-Methylenetetrahydrofolate [cytosol] + 0.000691 Manganese [cytosol] + 7e-06 Molybdate [cytosol] + 0.013894 Two disacharide linked murein units, pentapeptide crosslinked tetrapeptide (A2pm->D-ala) (middle of chain) [periplasm] + 0.001831 NAD+ [cytosol] + 0.000447 NADP+ [cytosol] + 0.013013 Ammonium [cytosol] + 0.000323 Nickel [cytosol] + 0.017868 Phosphatidylethanolamine (dihexadecanoyl, n-C16:0) [cytosol] + 0.045946 Phosphatidylethanolamine (dihexadecanoyl, n-C16:0) [periplasm] + 0.054154 Phosphatidylethanolamine (dihexadec-9enoyl, n-C16:1) [cytosol] + 0.02106 Phosphatidylethanolamine (dihexadec-9enoyl, n-C16:1) [periplasm] + 0.185265 L-Phenylalanine [cytosol] + 0.000223 Protoheme [cytosol] + 0.221055 L-Proline [cytosol] + 0.000223 Pyridoxal 5'-phosphate [cytosol] + 0.000223 Riboflavin [cytosol] + 0.215792 L-Serine [cytosol] + 0.000223 Siroheme [cytosol] + 0.004338 Sulfate [cytosol] + 0.000223 5,6,7,8-Tetrahydrofolate [cytosol] + 0.000223 Thiamine diphosphate [cytosol] + 0.253687 L-Threonine [cytosol] + 0.056843 L-Tryptophan [cytosol] + 0.137896 L-Tyrosine [cytosol] + 5.5e-05 Undecaprenyl diphosphate [cytosol] + 0.144104 UTP [cytosol] + 0.423162 L-Valine [cytosol] + 0.000341 Zinc [cytosol] => 53.95 ADP [cytosol] + 53.95 H+ [cytosol] + 53.9457 Phosphate [cytosol] + 0.773903 Diphosphate [cytosol]

3. ATP maintenance requirement (ATPM), EC 3.6.1.5, 3.6.3.34, 3.6.3.20, 3.6.3.53, 3.6.3.8, 3.6.3.32, 3.6.4.12, 3.6.3.48, 3.6.3.40, 3.6.3.9, 3.6.3.23, 3.6.3.22, 3.6.3.54, 3.6.3.1, 3.6.1.8, 3.6.3.29, 3.6.3.17, 3.6.3.50, 3.6.3.39, 3.6.3.19, 3.6.3.4, 3.6.3.35, 3.6.3.16, 3.6.4.4, 3.6.3.37, 3.6.4.8, 3.6.3.31, 3.6.3.6, 3.6.4.5, 3.6.3.52, 3.6.3.2, 3.6.3.14, 3.6.3.51, 3.6.3.25, 3.6.3.38, 3.6.3.33, 3.6.3.43, 3.6.4.10, 3.6.4.13, 3.6.3.3, 3.6.3.10, 3.6.3.24, 3.6.3.44, 3.6.3.15, 3.6.3.5, 3.6.1.3, 3.6.1.15, 3.6.4.2, 3.6.4.3, 3.6.3.42, 3.6.3.11, 3.6.3.28, 3.6.3.30, 3.6.4.1, 3.6.4.11, 3.6.3.47, 3.6.4.6, 3.6.3.36, 3.6.3.21, 3.6.3.12, 3.6.3.18, 3.6.3.26, 3.6.3.27, 3.6.3.7, 3.6.4.9, 3.6.4.7, 3.6.3.46, 3.6.3.41, 3.6.3.49
   ATP + H2O => ADP + H+ + Phosphate  (cytosol)

4. Nucleoside-triphosphatase (ATP) (NTP1), EC 3.6.1.5, 3.6.3.34, 3.6.3.20, 3.6.3.53, 3.6.3.8, 3.6.3.32, 3.6.4.12, 3.6.3.48, 3.6.3.40, 3.6.3.9, 3.6.3.23, 3.6.3.22, 3.6.3.54, 3.6.3.1, 3.6.1.8, 3.6.3.29, 3.6.3.17, 3.6.3.50, 3.6.3.39, 3.6.3.19, 3.6.3.4, 3.6.3.35, 3.6.3.16, 3.6.4.4, 3.6.3.37, 3.6.4.8, 3.6.3.31, 3.6.3.6, 3.6.4.5, 3.6.3.52, 3.6.3.2, 3.6.3.14, 3.6.3.51, 3.6.3.25, 3.6.3.38, 3.6.3.33, 3.6.3.43, 3.6.4.10, 3.6.4.13, 3.6.3.3, 3.6.3.10, 3.6.3.24, 3.6.3.44, 3.6.3.15, 3.6.3.5, 3.6.1.3, 3.6.1.15, 3.6.4.2, 3.6.4.3, 3.6.3.42, 3.6.3.11, 3.6.3.28, 3.6.3.30, 3.6.4.1, 3.6.4.11, 3.6.3.47, 3.6.4.6, 3.6.3.36, 3.6.3.21, 3.6.3.12, 3.6.3.18, 3.6.3.26, 3.6.3.27, 3.6.3.7, 3.6.4.9, 3.6.4.7, 3.6.3.46, 3.6.3.41, 3.6.3.49
   ATP + H2O => ADP + H+ + Phosphate  (cytosol)
   Genes: ECOLC_RS16130 or ECOLC_RS20705